Tritolyl Phosphates
Larus argentatus, Comparative Toxicogenomics Database, MeSH D014317

Effects on cell and tissue processes:
- Tritolyl Phosphates results in decreased cell population proliferation, in Embryonic Structures, Hepatocytes, Cells, Cultured (PMID 24273086)
